MNXR194862: dTMP kinase

Reaction: 3''-F-TMP + ATP = 3''-F-TDP + ADP
Not balanced or not checked.
EC numbers: 2.7.4.9 (dTMP kinase)

The same reaction in each source database:
- SABIO-RK 15418: ATP + 3''-F-TMP = ADP + 3''-F-TDP
